Enzyme: geranylhydroquinone 3''-hydroxylase
EC 1.14.14.174
Class: Oxidoreductases > Acting on paired donors, with incorporation or reduction of molecular oxygen > With reduced flavin or flavoprotein as one donor, and incorporation of one atom of oxygen into the other donor
Systematic name: geranylhydroquinone,[reduced NADPH---hemoprotein reductase]:oxygen oxidoreductase (3''-hydroxylating)
Also called: GHQ 3''-hydroxylase; CYP76B74 (gene name); geranylhydroquinone,NADPH:oxygen oxidoreductase (3''-hydroxylating)

[Reaction]
* geranylhydroquinone + [reduced NADPH---hemoprotein reductase] + O2 = 3''-hydroxygeranylhydroquinone + [oxidized NADPH---hemoprotein reductase] + H2O

[Reactions in KEGG]
* Geranylhydroquinone + [Reduced NADPH---hemoprotein reductase] + Oxygen <=> 3''-Hydroxy-geranylhydroquinone + [Oxidized NADPH---hemoprotein reductase] + H2O (R09042)

[Substrates]
* geranylhydroquinone; [reduced NADPH---hemoprotein reductase]; O2

[Products]
* 3''-hydroxygeranylhydroquinone; [oxidized NADPH---hemoprotein reductase]; H2O

[Pathways]
* Ubiquinone and other terpenoid-quinone biosynthesis (map00130)
* Biosynthesis of secondary metabolites (map01110)

[Comment]
* A cytochrome P-450 (heme-thiolate) protein found in plants, where it is part of the biosynthesis pathway of the red naphthoquinone pigment shikonin.

[Orthologs]
* geranylhydroquinone 3''-hydroxylase (CYP76B74, K24441)

[History]
* EC 1.14.14.174 created 2010 as EC 1.14.13.116, transferred 2020 to EC 1.14.14.174

[References]
* Yamamoto H et al. Geranylhydroquinone 3"-hydroxylase, a cytochrome P-450 monooxygenase from Lithospermum erythrorhizon cell suspension cultures. Planta 210:312-7 (2000) PMID:10664138
* Wang S et al. CYP76B74 Catalyzes the 3''-Hydroxylation of Geranylhydroquinone in Shikonin Biosynthesis. Plant Physiol 179:402-414 (2019) PMID:30498024
